Curated chemical-gene interactions, Comparative Toxicogenomics Database
Organism: Bos taurus

Interactions in context:
- DPP4 protein results in increased cleavage of the compound (PMID 19188489)
- DPP7 protein results in increased cleavage of the compound (PMID 19188489)
- UAMC00039 inhibits the reaction [DPP7 protein results in increased cleavage of the compound] (PMID 19188489)
- [DPP8 protein co-treated with DPP9 protein] results in increased cleavage of the compound (PMID 19188489)
- UAMC00132 inhibits the reaction [[DPP8 protein co-treated with DPP9 protein] results in increased cleavage of the compound] (PMID 19188489)

Compound: alanylproline-4-nitroanilide (MeSH C083013)
